Curated chemical-gene interactions, Comparative Toxicogenomics Database
Organism: Homo sapiens

Effects on cell and tissue processes:
- the compound results in increased apoptotic process, in Skin, Cell Line, Tumor (PMID 28012710)

Compound: physodic acid (MeSH C043056)
